Organism: Homo sapiens
Source: DisGeNet, disease

Members (6):
- CSF3, DAPK1, GSTM1, PML, RAD9A, RARA

Category: Neoplasms, Therapy-Associated